Mechanism Diagram of Lacticaseibacillus rhamnosus M2b Alleviates Uric Acid-Induced Inflammation via Beta-hydroxybutyrate and the GPR109a-AMPK Pathway(by figdraw
GPR109a-AMPK axis mediates the Attenuation of uric acid-induced M1 macrophage polarization by β-hydroxybutyrate from Lacticaseibacillus rhamnosus M2b. Manxi Du, et al. Sci Rep. 2026;16(NA). PMC13168670, F8

Mechanism Diagram of Lacticaseibacillus rhamnosus M2b Alleviates Uric Acid-Induced Inflammation via β-hydroxybutyrate and the GPR109a-AMPK Pathway(by figdraw.com)

Text mining of the figure suggests these Homo sapiens genes: IL1A, IL1B, IL6, TNF, HCAR2, PRKAA1, PRKAA2, PRKAB1, PRKAB2, PRKAG1, PRKAG2, PRKAG3
